MNXR134493: O4-succinyl-L-homoserine:L-selenocysteine Se-(3-amino-3-carboxypropyl)transferase

Reaction: succinate + L-selenocystathionine = o-succinylhomoserine + L-selenocysteine
Not balanced or not checked.
Compounds:
- succinate (MNXM25; chebi:30031), C4H4O4, charge -2, SMILES O=C([O-])CCC(=O)[O-]
- L-selenocystathionine (MNXM731932; chebi:62226), C7H14N2O4Se, charge 0, SMILES [NH3+][C@@H](CC[Se]C[C@H]([NH3+])C(=O)[O-])C(=O)[O-]
- o-succinylhomoserine (MNXM65205; chebi:21976)
- L-selenocysteine (MNXM732923; chebi:57843), C3H7NO2Se, charge 0, SMILES [NH3+][C@@H](C[SeH])C(=O)[O-]
EC numbers: 2.5.1.48 (cystathionine gamma-synthase)

The same reaction in each source database:
- ModelSEED rxn03383 (O4-succinyl-L-homoserine:L-selenocysteine Se-(3-amino-3-carboxypropyl)transferase; O-succinyl-L-homoserine succinate-lyase (adding selenocysteine); R04946): Selenocysteine + O-Succinylhomoserine = Succinate + H+ + Selenocystathionine
